iCstr1054FB23 (BioModels MODEL2304270001): Arginine biosynthesis
Organism: Corynebacterium striatum
18 reactions and 19 genes.

reaction | equation | compartment | EC | gene rule | PMID
Acetylornithine deacetylase | N2-Acetyl-L-ornithine + H2O → Acetate + L-Ornithine | default | 3.5.1.14, 3.5.1.16 | I6I11_12265 or I6I11_13285 or I6I11_05615 | -
Ornithine carbamoyltransferase | Carbamoyl phosphate + L-Ornithine ⇌ L-Citrulline + H+ + Phosphate | default | 2.1.3.3 | I6I11_02835 | -
Argininosuccinate synthase | L-Aspartate + ATP + L-Citrulline → AMP + N(omega)-(L-Arginino)succinate + H+ + Diphosphate | default | 6.3.4.5 | I6I11_02825 | -
Argininosuccinate lyase | N(omega)-(L-Arginino)succinate ⇌ L-Arginine + Fumarate | default | 4.3.2.1 | I6I11_02820 | -
Arginine deiminase | L-Arginine + H2O → L-Citrulline + Ammonium | default | 3.5.3.6 | I6I11_12735 | -
Arginase | L-Arginine + H2O → L-Ornithine + Urea | default | 3.5.3.1 | - | -
Ornithine transacetylase | N2-Acetyl-L-ornithine + L-Glutamate ⇌ N-Acetyl-L-glutamate + L-Ornithine | default | 2.3.1.35 | I6I11_02850 | -
Acetylglutamate kinase | N-Acetyl-L-glutamate + ATP → N-Acetyl-L-glutamyl 5-phosphate + ADP | default | 2.7.2.8 | I6I11_02845 | -
N-acetyl-g-glutamyl-phosphate reductase | N-Acetyl-L-glutamate 5-semialdehyde + NADP+ + Phosphate ⇌ N-Acetyl-L-glutamyl 5-phosphate + H+ + NADPH | default | 1.2.1.38 | I6I11_02855 | -
Urea carboxylase | ATP + Bicarbonate + Urea ⇌ ADP + Allophanate + H+ + Phosphate | default | 6.3.4.6 | - | -
Allophanate hydrolase | Allophanate + H2O + 3 H+ → 2 CO2 + 2 Ammonium | default | 3.5.1.54 | I6I11_12595 | -
N-acetylglutamate synthase | Acetyl-CoA + L-Glutamate → N-Acetyl-L-glutamate + CoA + H+ | default | 2.3.1.1 | - | -
Acetylornithine transaminase | N2-Acetyl-L-ornithine + 2-Oxoglutarate ⇌ N-Acetyl-L-glutamate 5-semialdehyde + L-Glutamate | default | 2.6.1.11 | I6I11_02840 | -
L-alanine transaminase | 2-Oxoglutarate + L-Alanine ⇌ L-Glutamate + Pyruvate | default | 2.6.1.2 | I6I11_07460 or I6I11_00975 | -
Aspartate transaminase | 2-Oxoglutarate + L-Aspartate ⇌ L-Glutamate + Oxaloacetate | default | 2.6.1.1 | I6I11_07460 or I6I11_12780 | -
Glutamine synthetase | ATP + L-Glutamate + Ammonium → ADP + L-Glutamine + H+ + Phosphate | default | 6.3.1.2 | I6I11_04960 or I6I11_05035 | -
Glutaminase | L-Glutamine + H2O → L-Glutamate + Ammonium | default | 1.4.1.13, 1.4.7.1, 3.5.1.2, 3.5.1.38, 4.3.3.6, 6.3.4.2, 6.3.5.2, 6.3.5.4, 6.3.5.5 | I6I11_06185 | -
Glutamate dehydrogenase (NADP) | L-Glutamate + H2O + NADP+ ⇌ 2-Oxoglutarate + H+ + NADPH + Ammonium | default | 1.4.1.13, 1.4.1.3, 1.4.1.4 | I6I11_04385 | -

Genes: I6I11_02845, I6I11_12265, I6I11_13285, I6I11_05615, I6I11_02840, I6I11_02855, I6I11_07460, I6I11_00975, I6I11_12595, I6I11_12735, I6I11_02820, I6I11_02825, I6I11_12780, I6I11_04960, I6I11_05035, I6I11_04385, I6I11_06185, I6I11_02835, I6I11_02850